MNXR121314: reaction in the MetaNetX namespace

Reaction: nonaketamide monocyclic intermediate-[OxyC acyl-carrier protein] = nonaketamide tricyclic intermediate-[OxyC acyl-carrier protein] + 2 H2O
Mass and charge balanced.
Compounds:
- nonaketamide monocyclic intermediate-[OxyC acyl-carrier protein] (MNXM165019; metacycM:OxyC-monocyclic), C33H42N4O16PS*2, charge -1, SMILES [*]N[C@@H](COP(=O)([O-])OCC(C)(C)[C@@H](O)C(=O)NCCC(=O)NCCSC(=O)CC(=O)CC(=O)CC1=C(C(=O)CC(=O)CC(=O)CC(N)=O)C(O)=CC=C1)C([*])=O
- nonaketamide tricyclic intermediate-[OxyC acyl-carrier protein] (MNXM165020; metacycM:OxyC-tricyclic), C33H38N4O14PS*2, charge -1, SMILES [*]N[C@@H](COP(=O)([O-])OCC(C)(C)[C@@H](O)C(=O)NCCC(=O)NCCSC(=O)CC1=CC2=CC3=C(C(O)=CC=C3)C(O)=C2C(O)=C1C(=O)CC(N)=O)C([*])=O
- H2O (WATER; mnx:WATER), H2O, charge 0, SMILES [H]O[H]
EC numbers: 4.2.1.M10

The same reaction in each source database:
- MetaCyc RXN-17984: nonaketamide monocyclic intermediate-[OxyC acyl-carrier protein] => nonaketamide tricyclic intermediate-[OxyC acyl-carrier protein] + 2 H2O
- ModelSEED rxn40912: OxyC-monocyclic = 2 H2O + OxyC-tricyclic
